Possible Homo sapiens genes, matched automatically to the figure's text: C8B, C7, C9, C8G, PF4, C6, C8A, C5, MLIP

Caption: Model of platelet polyphosphates in the pathogenesis of HIT. (1) PF4 released from activated platelets binds to cell surface (1a) and forms complexes with heparin on the cell surface (1a) or in solution (1b). Cell surface complexes do not form when platelets are preincubated with chondroitinase ABC (1c). Binding of KKO to PF4/heparin or PF4/CS activates platelets through FcRγIIA (2). Polyphosphates (pentagon shapes) and PF4, which are found primarily in separate granules within resting platelets, are released (3) and can form antigenic complexes within the cell (4) and on the cell surface (5). PF4/polyP complexes are stabilized by KKO (6), which enhances and perpetuates platelet activation. This pathway is inoperative when platelets are preincubated with CIP (7). Dissociation of the C5bC6 pathway by polyP is blocked by PF4 (8), permitting HIT antibodies to generate C5b-9 membrane attack complexes (MAC) (9) that may further promote platelet activation. Alternatively, complexes of polyP, PF4, and HIT antibody might form in solution and bind directly to platelet FcRγIIA (not pictured). When platelets are exposed to exogenous PF4/heparin, as occurs early in patients with HIT, the polyP-mediated pathway augments the platelet response. When platelets are primed by thrombin, and presumably by other agonists, PF4 comes from within the cell. As plasma levels of heparin fall and thrombin is generated, the polyP pathway may make increasing contributions to exacerbating or sustaining HIT.
Paper: Polyphosphate/platelet factor 4 complexes can mediate heparin-independent platelet activation in heparin-induced thrombocytopenia. Douglas B. Cines, et al. Blood Adv. 2016 Nov 29;1(1):62-74. PMC5744055, Figure 7
Pathway figure: Platelet polyphosphates in the pathogenesis of HIT
